Gentisare degradation (SEED subsystem)

Functional roles, each with the reactions it catalyses.

Salicylate hydroxylase (EC 1.14.13.1)
  NADH + O2 + 2 H+ + SALC => H2O + NAD + CO2 + Catechol (rxn00589)
  NADH + O2 + 2 H+ + 1-Hydroxy-2-naphthoate => H2O + NAD + CO2 + 1,2-Naphthalenediol (rxn03906)
  NADH + O2 + 2 H+ + 3-Methylsalicylate => H2O + NAD + CO2 + 3-Methylcatechol (rxn04724)
  NADH + O2 + 2 H+ + 4-Hydroxymethylsalicylate => H2O + NAD + CO2 + 4-Hydroxymethylcatechol (rxn04745)
  NADH + O2 + 2 H+ + m-Cresotic acid => H2O + NAD + CO2 + 4-Methylcatechol (rxn04748)

Class: Metabolism of Aromatic Compounds